Organism: Escherichia coli K-12 MG1655
Source: ECMDB

Reactions of these enzymes among the pathway's metabolites
1. L-Galactonate + NAD => Hydrogen ion + D-tagaturonate + NADH; enzyme: Putative L-galactonate oxidoreductase (yjjN)
2. D-tagaturonate + NADH + Hydrogen ion + D-Tagaturonate => NAD + D-altronate; enzyme: Altronate oxidoreductase (uxaB)
3. D-Altronate => Water + 2-Keto-3-deoxy-D-gluconic acid; enzyme: Altronate hydrolase (uxaA)
4. 2-Keto-3-deoxy-D-gluconic acid + Adenosine triphosphate => Hydrogen Ion + 2-Keto-3-deoxy-6-phosphogluconic acid + Adenosine diphosphate; enzyme: 2-dehydro-3-deoxygluconokinase (kdgK)
5. 2-Keto-3-deoxy-6-phosphogluconic acid => D-Glyceraldehyde 3-phosphate + Pyruvic acid; enzyme: KHG/KDPG aldolase (eda)
6. D-Altronate + NAD => D-tagaturonate + NADH (PMID 22102590); enzyme: Altronate oxidoreductase (uxaB)
7. aldehydo-D-galacturonate => D-tagaturonate; enzyme: Uronate isomerase (uxaC)
8. aldehydo-D-glucuronate => D-fructuronate; enzyme: Uronate isomerase (uxaC)

Proteins
2-dehydro-3-deoxygluconokinase (kdgK, b3526, P37647); 2-keto-3-deoxygluconate permease (kdgT, b3909, P0A712); Altronate hydrolase (uxaA, b3091, P42604); Altronate oxidoreductase (uxaB, b1521, P0A6L7); Beta-glucuronidase (uidA, b1617, P05804); D-mannonate oxidoreductase (uxuB, b4323, P39160); Glucuronide carrier protein (uidB, P0CE45); Hexuronate transporter (exuT, Z4446, P0AA79); High-affinity gluconate transporter (gntP, Z5919, P0AC95); KHG/KDPG aldolase (eda, b1850, P0A955); L-galactonate transporter (yjjL, b4356, P39398); Mannonate dehydratase (uxuA, b4322, P24215); Membrane-associated protein UidC (uidC, b1615, Q47706); Putative L-galactonate oxidoreductase (yjjN, b4358, P39400); Uronate isomerase (uxaC, b3092, P0A8G3)

Metabolites
D-altronate; 2-Dehydro-3-deoxy-D-galactonate; 2-Keto-3-deoxy-6-phosphogluconic acid; 2-Keto-3-deoxy-D-gluconic acid; ADP; Adenosine triphosphate; Benzyl alcohol; D-Fructuronate; D-Glyceraldehyde 3-phosphate; D-Tagaturonate; Hydrogen ion; L-Galactonate; NAD; NADH; Pyruvic acid; Water; aldehydo-D-galacturonate; aldehydo-D-glucuronate

Pathway: hexuronide and hexuronate degradation (PW000834)